1,3-Dichloropropene: biotransformation pathway (enviPath, EAWAG-BBD)

cis- and trans- 1,3-Dichloropropene (gamma-Chloroallylchloride or 1,3-Dichloropropylene) are major active ingredients of Shell D-D and Tolone II, commercial products for control of plant-parasitic nematodes. 1,3-Dichloropropenes which evaporate from soil go into the atmosphere and have a significant effect on the total air pollution caused by chlorinated hydrocarbons in The Netherlands (Van Rijn et al., 1995. Handbook Bestrijdingsmiddelen: gebruik & milieu-effecten, p.629-632). Shell D-D and Tolone II also represent an important class of carcinogenic water pollutants. Both the cis- and trans- isomers of 1,3-Dichloropropene can be converted to the corresponding 3-Chloro-2-propene-1-ols and 3-Chloroacrylic acids (Roberts et al., 1976. Pestic. Sci. 7:325-335). These pathways are found in Pseudomonas cichorii strain 170 ([http://www.ncbi.nlm.nih.gov/pubmed/9687453|Poelarends et al., 1998]). The first step of these pathways, hydrolysis of 1,3-Dichloropropenes to 3-Chloro-2-propene-1-ols, can also take place abiotically in soils (Castro et al., 1966. J. Agric. Food Chem. 14:69-70) (Van Dijk, 1974. Agro-Ecosystems 1:193-204).